cytokinins 9-N-glucoside biosynthesis

Source: MetaCyc pathway diagram

Processes:
1. UDP-α-D-glucose + dihydrozeatin => dihydrozeatin-9-N-glucoside + H+ + UDP
   catalysed by: trans-zeatin-O-glucoside UDP glycosyltransferase [multifunctional]; cytokinin UDP glycosyltransferase
2. UDP-α-D-glucose + benzyladenine => benzyladenine-9-N-glucoside + H+ + UDP
   catalysed by: cytokinin UDP glycosyltransferase; trans-zeatin-O-glucoside UDP glycosyltransferase [multifunctional]
3. UDP-α-D-glucose + kinetin => UDP + H+ + kinetin-9-N-glucoside
   catalysed by: trans-zeatin-O-glucoside UDP glycosyltransferase [multifunctional]; cytokinin UDP glycosyltransferase
4. UDP-α-D-glucose + trans-zeatin => H+ + trans-zeatin-9-N-glucoside + UDP
   catalysed by: cytokinin UDP glycosyltransferase (needs or is activated by olomoucine, 3-isobutyl-1-methylxanthine); trans-zeatin-O-glucoside UDP glycosyltransferase [multifunctional] (needs or is activated by olomoucine, 3-isobutyl-1-methylxanthine)
5. N6-dimethylallyladenine + UDP-α-D-glucose => isopentenyladenine-9-N-glucoside + UDP + H+
   catalysed by: cytokinin UDP glycosyltransferase; trans-zeatin-O-glucoside UDP glycosyltransferase [multifunctional]
6. UDP-α-D-glucose + cis-zeatin => cis-zeatin-9-N-glucoside + UDP + H+
   catalysed by: trans-zeatin-O-glucoside UDP glycosyltransferase [multifunctional]; cytokinin UDP glycosyltransferase

Identifier: PWY-2901
